Aurothioglucose Drug Metabolism (SMP0130650, PW132318)

Organism: Homo sapiens
Category: Metabolite Pathway / Metabolic

Description
Aurothioglucose is a drug that is not metabolized by the human body as determined by current research and biotransformer analysis. Aurothioglucose passes through the liver and is then excreted from the body mainly through the kidney.

Proteins
Solute carrier organic anion transporter family member 1B1 (SLCO1B1, Q9Y6L6)

Compounds and other labels in the diagram
Liver

References
PMID 29126136, PMID 10358072, PMID 10601278, PMID 10644574